A drug group

Class:
  Neuropsychiatric agent
  DG01490  Muscarinic cholinergic receptor agonist
  DG01719  Parasympathomimetic agent
  Metabolizing enzyme substrate
  DG01644  CYP2D6 substrate
  DG01633  CYP3A/CYP3A4 substrate
  DG02913  CYP3A4 substrate

Name of this drug group: Cevimeline
KEGG drug group DG00993

Members:
  D07667  Cevimeline (INN)
  D00661  Cevimeline hydrochloride (USAN); Cevimeline hydrochloride hydrate (JAN)  <JP/US>

Comment:
  ATC code: N07AX03
